CH25H (Homo sapiens): relations recorded in Comparative Toxicogenomics Database
Gene-to-gene relations here were derived automatically, often by joining two papers through a shared chemical. They need not mean that one gene acts on the other.

CH25H has its expression controlled by INS [PMID 28628672].
CH25H has its state changed by AQP7 [PMID 11972053, 32406909]; AQP9 [PMID 11972053, 19341753, 32406909]; AS3MT [PMID 28537708, 32406909]; CTSL [PMID 23968587, 32406909]; GSTO1 [PMID 16930657, 32406909]; PNP [PMID 12928150, 19248796, 32406909]; SLCO1B1 [PMID 16479312, 32406909].
CH25H is affected by 2,2',4,4'-Tetrabromodiphenyl ether [PMID 31173147]; 3,3',5,5'-tetrabromobisphenol A [PMID 33476716]; 3-isobutyl-1-methyl-7H-xanthine [PMID 28628672]; 4,4'-sulfonyldiphenol [PMID 28628672]; CGP 52608 [PMID 28238834]; Delta(9)-tetrahydrocannabinol [PMID 29691375]; S-(1,2-dichlorovinyl)-L-cysteine [PMID 35811015]; arsenite(3-) [PMID 32406909]; benzo[a]pyrene [PMID 27901495]; bisphenol A [PMID 25181051, 27685785, 28628672, 31601247, 31715268, 34947998]; dexamethasone [PMID 22733784, 25047013, 28628672]; fulvestrant [PMID 31601247]; hydroquinone [PMID 31256213]; indometacin [PMID 28628672]; lipopolysaccharide [PMID 35811015]; malathion [PMID 37047231]; methylarsonous acid [PMID 18448484]; nickel atom [PMID 25583101]; progesterone [PMID 21795739, 22238285]; silicon dioxide [PMID 22431001, 23221170, 25351596, 29341224]; sodium arsenite [PMID 18448484]; valproic acid [PMID 28001369, 29427782].
CH25H is in a complex with G3BP1; RORA.